LRP6: innate immunity interactions
Curated in InnateDB. Organism: Homo sapiens.

LRP6 physically interacts with CAV1 (physical interaction). anti tag coimmunoprecipitation, epithelial cell, cervical cancer cell line, PMID 16890161